Ortholog: cardiac-enriched FHL2-interacting protein
KEGG ortholog K28413
Symbol: CEFIP

[Pathways]
* Cytoskeleton in muscle cells (map04820)

[Genes in model organisms]
* Homo sapiens (human): C10orf71
